Automatic matches of the figure's words to Homo sapiens gene names (unchecked): MMP9, MMP2, CX3CL1, HGF, PTEN, CCL21, EGF, IL1B, MTOR, CD80, CD86, TNF

Caption: Interactions of metastatic tumor cells with the brain microenvironment. After the tumor cells get into the CNS (central nervous system), according to the “seed and soil”, series of interactions happened between the tumor cells and the microenvironment in brain. Extensive research has shown that astrocytes play an important role in metastasis through matrix metalloproteinase 2 (MMP2), MMP9, exosome and gap junction, generally supports the growth and invasion. MMP2、MMP9 are associated with tumor growth. On the one hand, it could degrade components of the extracellular matrix and basement membrane, on the other hand, it helps to activate TGF-β and VEGF. Several studies have shown that after fusion of AST-generating exosomes with tumor cells, miRNAs contained in the exosomes cause tumor cells to under-express PTEN and further activate the PI3K/AKT/mTOR pathway, leading to more chemokine ligand 2(CCL2), promoting the growth of tumor. There are gap junctions composed of connexin 43 (Cx43) between tumor cell and astrocyte. Through the gap junction, astrocyte release cytokines such as IFNα and TNFα, activating STAT1 and NF-κB pathways, supporting tumor growth. At the same time, tumor cell could transfer cGAMP to astrocytes, activate the STAT3 pathways. Tumor-associated macrophages and microglia (TAMs), including bone marrow-derived macrophages (BMDMs) and microglia (MG), secret growth factors (EGF, IL6, TGF-β, IL-1β), contribute to the colonization. And the tumor cells release chemokines and cytokines (CSF-1, GM-CSF, MCP-1, HGF, SDF-1, CX3CL) to recruit TAMs towards the tumor cells. There are immune checkpoints expressed on T-cells, such as PD-1 and CTLA-4, which tumor cells could bind and deactivate T-cells, suppressing anti-tumor immunity. Checkpoint immunotherapy use antibodies to inhibit immune checkpoint to prevent the T-cell from deactivation and control the tumor.
Paper: Tumor Immune Microenvironment and Immunotherapy in Brain Metastasis From Non-Small Cell Lung Cancer. Yuchang Wang, et al. Front Immunol. 2022;13:829451. PMC8891382, F2
Pathway figure: Tumor Immune Microenvironment and Immunotherapy in Brain Metastasis From Non-Small Cell Lung Cancer
